Adenosylcobalamin biosynthesis in Xanthomonas citri pv. citri (strain 306)

Class: Cofactor biosynthesis

Member: Cobyric acid synthase, gene cobQ (XAC3188), UniProt Q8PHR1
  Function: Catalyzes amidations at positions B, D, E, and G on adenosylcobyrinic A,C-diamide. NH(2) groups are provided by glutamine, and one molecule of ATP is hydrogenolyzed for each amidation.
  Evidence for the pathway: by sequence model
